Acetylthiocholine
Macaca mulatta, Comparative Toxicogenomics Database, MeSH D000122

Interactions in context:
- ACHE protein results in increased hydrolysis of Acetylthiocholine (PMID 22407886)
